yybP-ykoY regulon
Streptococcus thermophilus CNRZ1066, RegPrecise 3

Regulator family: RF00080
Regulog: yybP-ykoY - Streptococcaceae
Regulator type: RNA regulatory element
Size: 1 genes in 1 operons
Method: comparative genomics reconstruction; positions are relative to the first gene's start codon

Regulated operons:
Operon atcL
  Element: AAAGGAAAAATCAAG... at -209 (score 57.1)
  atcL (str1150): Calcium-transporting ATPase (EC 3.6.3.8)
